A compound

Properties:
- Formula: C23H21F7N4O3
- Exact mass: 534.1502
- Mol weight: 534.43

Classification:
- Prodrugs [br08324.html]

Name of this compound: Aprepitant
KEGG compound C21555

Comment:
- Same as: D02968

Cross-references:
- CAS: 170729-80-3
- PubChem: 336445193
- PDB-CCD: GBQ[PDBj]
